A KEGG reference pathway (all organisms)

Compounds
Pyruvate (C00022)
Acetyl-CoA (C00024)
2-Oxoglutarate (C00026)
Oxaloacetate (C00036)
Succinate (C00042)
Phosphoenolpyruvate (C00074)
L-Tryptophan (C00078)
L-Phenylalanine (C00079)
D-Fructose 6-phosphate (C00085)
Succinyl-CoA (C00091)
Anthranilate (C00108)
D-Glyceraldehyde 3-phosphate (C00118)
Fumarate (C00122)
(S)-Malate (C00149)
4-Hydroxybenzoate (C00156)
Citrate (C00158)
2,3-Dihydroxybenzoate (C00196)
3-Phospho-D-glycerate (C00197)
p-Coumaroyl-CoA (C00223)
3,4-Dihydroxybenzoate (C00230)
3-Phospho-D-glyceroyl phosphate (C00236)
Chorismate (C00251)
Prephenate (C00254)
alpha-D-Glucose (C00267)
D-Erythrose 4-phosphate (C00279)
Isocitrate (C00311)
Caffeoyl-CoA (C00323)
D-Fructose 1,6-bisphosphate (C00354)
Feruloyl-CoA (C00406)
Sinapoyl-CoA (C00411)
Dihydrofolate (C00415)
cis-Aconitate (C00417)
Sinapate (C00482)
Shikimate (C00493)
Folate (C00504)
Naringenin (C00509)
4-Aminobenzoate (C00568)
Coniferyl alcohol (C00590)
2-Phospho-D-glycerate (C00631)
4-Hydroxybenzaldehyde (C00633)
alpha-D-Glucose 6-phosphate (C00668)
4-Hydroxy-3-methoxy-benzaldehyde (C00755)
Bergaptol (C00758)
Salicylate (C00805)
4-Coumarate (C00811)
Biochanin A (C00814)
Xanthotoxol (C00841)
Formononetin (C00858)
Isochorismate (C00885)
Dihydrokaempferol (C00974)
1-O-Galloyl-beta-D-glucose (C01158)
Caffeate (C01197)
Gallate (C01424)
Salicin (C01451)
Apigenin (C01477)
Ferulate (C01494)
Scopolin (C01527)
Bergapten (C01557)
Taxifolin (C01617)
Scopoletin (C01752)
Isopimpinellin (C02162)
Sinapyl alcohol (C02325)
3-Dehydroshikimate (C02637)
4-Coumaryl alcohol (C02646)
Coniferyl aldehyde (C02666)
Resveratrol (C03582)
Pentagalloylglucose (C04576)
(+)-Pinoresinol (C05366)
4-Hydroxycinnamyl aldehyde (C05608)
Sinapoyl aldehyde (C05610)
5-Hydroxyferulic acid (C05619)
Enterochelin (C05821)
Kaempferol (C05903)
Cyanidin (C05905)
Leucocyanidin (C05906)
Salicylaldehyde (C06202)
Naringenin chalcone (C06561)
(+)-Catechin (C06562)
Genistein (C06563)
Rotenone (C07593)
Isoliquiritigenin (C08650)
Angelicin (C09060)
Esculetin (C09263)
Marmesin (C09276)
Psoralen (C09305)
Umbelliferone (C09315)
(-)-Epicatechin (C09727)
Liquiritigenin (C09762)
Yangonin (C09980)
Coumestrol (C10205)
Daidzein (C10208)
Medicarpin (C10503)
Pisatin (C10516)
Deoxypodophyllotoxin (C10556)
Dihydroanhydropodorhizol (C10557)
Matairesinol (C10682)
Podophyllotoxin (C10874)
Steganacin (C10886)
Isoformononetin (C12125)
5-Hydroxyferuloyl-CoA (C12203)
5-Hydroxyconiferaldehyde (C12204)
Methyl salicylate (C12305)
Osthenol (C18080)
Demethylsuberosin (C18083)
Secoisolariciresinol (C18167)
(+)-Columbianetin (C19707)

Name of this pathway: Biosynthesis of phenylpropanoids
KEGG reference pathway map01061
Class: Pathway map

Related pathways
Phenylpropanoid biosynthesis (map00940)
Flavonoid biosynthesis (map00941)
Anthocyanin biosynthesis (map00942)
Isoflavonoid biosynthesis (map00943)
Flavone and flavonol biosynthesis (map00944)
